Pathway figure: Schematic representation for FtSH4 control of leaf senescence through the WRKY-regulated  pathway
Paper: The Arabidopsis Mitochondrial Protease FtSH4 Is Involved in Leaf Senescence via Regulation of WRKY-Dependent Salicylic Acid Accumulation and Signaling. Shengchun Zhang, et al. Plant Physiol. 2017 Apr;173(4):2294-2307. PMC5373041, F10
Automatic matches of the figure's words to Homo sapiens gene names (unchecked): NPR1

Caption: Schematic representation for FtSH4 control of leaf senescence through the WRKY-regulated pathway. Loss of function of FtSH4 induces the high level of expression of WRKY genes through the increase in in an unknown way. Then, the WRKY proteins, especially WRKY75, bind to the SID2 promoter and result in elevated biosynthesis. Finally, the high level of and activated signaling promote cell death, autophagy, and senescence of plant cells. Meanwhile, have a direct function in regulating plant autophagy and senescence.
